# Choline
Organism: Homo sapiens

Receptors in cell-cell communication lists:
- CHRNA7 (Neuronal acetylcholine receptor subunit alpha-7): listed by MetaLinksDB; metabolite activation; score 862
- SLC22A1 (Solute carrier family 22 member 1): listed by MEBOCOST; metabolite transporter
- SLC22A2 (Solute carrier family 22 member 2): listed by MEBOCOST; metabolite transporter
- SLC22A5 (Organic cation/carnitine transporter 2): listed by MEBOCOST; metabolite transporter
- SLC44A1 (Choline transporter-like protein 1): listed by MEBOCOST; metabolite transporter
- SLC44A2 (Choline transporter-like protein 2): listed by MEBOCOST; metabolite transporter
- SLC44A3 (Choline transporter-like protein 3): listed by MEBOCOST; metabolite transporter
- SLC44A4 (Choline transporter-like protein 4): listed by MEBOCOST; metabolite transporter
- SLC5A7 (High affinity choline transporter 1): listed by MEBOCOST; metabolite transporter